Lipoprotein biosynthesis (diacylglyceryl transfer) in Neisseria meningitidis serogroup C (strain 053442)

Class: Protein modification

Member: Phosphatidylglycerol--prolipoprotein diacylglyceryl transferase, gene lgt (NMCC_0990), UniProt A9LYZ3, EC 2.5.1.145
  L-cysteinyl-[prolipoprotein] + a 1,2-diacyl-sn-glycero-3-phospho-(1'-sn-glycerol) = an S-1,2-diacyl-sn-glyceryl-L-cysteinyl-[prolipoprotein] + sn-glycerol 1-phosphate + H(+) [RHEA:56712]
  Location: Cell inner membrane; Multi-pass membrane protein
  Evidence for the pathway: by sequence model
